Organism: Saccharomyces cerevisiae S288C
Source: CYC2008 curated catalogue

Subunits:
- RVS161
- RVS167

Method: Two-hybrid,Affinity Capture-Western
References: PMID 11096097

Complex: Rvs161p/Rvs167p complex